# MAML2-RBP-Jkappa-Notch1 complex
Organism: Mammalia
Source: CORUM 5.0

Subunits:
1. Maml2
2. NOTCH1
3. Rbpj